Left side:
- 1-dodecanoyl-sn-glycero-3-phosphocholine [1-lauroyl-sn-glycero-3-phosphocholine]: CHEBI:74966; formula C20H42NO7P, charge 0; SMILES CCCCCCCCCCCC(=O)OC[C@@H](O)COP(=O)([O-])OCC[N+](C)(C)C
- H2O [water]: CHEBI:15377; formula H2O, charge 0; SMILES O
Right side:
- 1-dodecanoyl-sn-glycerol [1-lauroyl-sn-glycerol]: CHEBI:75529; formula C15H30O4, charge 0; SMILES CCCCCCCCCCCC(=O)OC[C@@H](O)CO
- phosphocholine [choline phosphate(1−)]: CHEBI:295975; formula C5H13NO4P, charge -1; SMILES C[N+](C)(C)CCOP(=O)([O-])[O-]
- H(+) [hydron]: CHEBI:15378; formula H, charge 1; SMILES [H+]
Reaction SMILES (left to right): CCCCCCCCCCCC(=O)OC[C@@H](O)COP(=O)([O-])OCC[N+](C)(C)C.[H]O[H]>>CCCCCCCCCCCC(=O)OC[C@@H](O)CO.C[N+](C)(C)CCOP(=O)([O-])[O-].[H+]
Status: approved, chemically balanced.

Enzymes curated in Swiss-Prot (8 proteins, 8 organisms):
- Mus musculus (Mouse): Enpp6, Glycerophosphocholine cholinephosphodiesterase ENPP6 (Q8BGN3; physiological direction left-to-right; experimental; PMID:15788404)
- Bos taurus (Bovine): ENPP6, Glycerophosphocholine choline phosphodiesterase ENPP6 (F1N5C8; physiological direction left-to-right; by similarity)
- Danio rerio (Zebrafish) (Brachydanio rerio): enpp6, Glycerophosphocholine cholinephosphodiesterase ENPP6 (Q5BKW7; physiological direction left-to-right; by similarity)
- Homo sapiens (Human): ENPP6, Glycerophosphocholine cholinephosphodiesterase ENPP6 (Q6UWR7; physiological direction left-to-right; by similarity)
- Pongo abelii (Sumatran orangutan) (Pongo pygmaeus abelii): ENPP6, Glycerophosphocholine cholinephosphodiesterase ENPP6 (Q5RB45; physiological direction left-to-right; by similarity)
- Rattus norvegicus (Rat): Enpp6, Glycerophosphocholine cholinephosphodiesterase ENPP6 (B0BND0; physiological direction left-to-right; by similarity)
- Sus scrofa (Pig): ENPP6, Glycerophosphocholine cholinephosphodiesterase ENPP6 (Q58D68; physiological direction left-to-right; by similarity)
- Xenopus laevis (African clawed frog): enpp6, Glycerophosphocholine cholinephosphodiesterase ENPP6 (Q6DDP3; physiological direction left-to-right; by similarity)

Literature: PMID:15788404

These participants make up RHEA:41127: 1-dodecanoyl-sn-glycero-3-phosphocholine + H2O = 1-dodecanoyl-sn-glycerol + phosphocholine + H(+)
Specific form of: a 1-acyl-sn-glycero-3-phosphocholine + H2O = a 1-acyl-sn-glycerol + phosphocholine + H(+) (RHEA:44720)
